Relations of Homo sapiens SPAG9 in Comparative Toxicogenomics Database, through Pathway Commons
This database curates links between chemicals and genes. Its gene-to-gene pairs are inferred by rule, often only because both genes are linked to the same chemical, so the cited papers may not show a direct effect.

SPAG9 has its expression controlled by NOG [PMID 27188386]; PPARA [PMID 19710929].
SPAG9 has its state changed by AQP7 [PMID 11972053, 32406909]; AQP9 [PMID 11972053, 19341753, 32406909]; AS3MT [PMID 28537708, 32406909]; CTSL [PMID 23968587, 32406909]; GSTO1 [PMID 16930657, 32406909]; PNP [PMID 12928150, 19248796, 32406909]; SLCO1B1 [PMID 16479312, 32406909].
SPAG9 is affected by 4,4'-sulfonyldiphenol [PMID 34186270]; Bisphenol B [PMID 34186270]; CGP 52608 [PMID 28238834]; Delta(9)-tetrahydrocannabinol [PMID 16597638]; FR900359 [PMID 37730182]; N(alpha)-methyl-L-tryptophan [PMID 31054353]; Nicotine [PMID 16949557]; Resveratrol [PMID 23557933]; S-(1,2-dichlorovinyl)-L-cysteine [PMID 35811015]; Silver [PMID 26014281]; Zinc deficiency [PMID 18593933]; acrolein [PMID 32699268, 32845096]; aflatoxin B1 [PMID 27153756]; all-trans-retinoic acid [PMID 33167477]; alpha-pinene [PMID 32699268]; arsenite(3-) [PMID 22959463, 32406909]; benzene [PMID 19162166]; benzo[a]pyrene [PMID 20127859, 21871943, 22228805]; bis(2-chloroethyl) sulfide [PMID 19845377]; bisphenol A [PMID 25181051, 30903817, 31601247]; bisphenol F [PMID 34186270]; cadmium atom [PMID 23369406]; caffeine [PMID 35688186]; cisplatin [PMID 27392435]; cobalt dichloride [PMID 19376846].
SPAG9 is affected by copper(II) sulfate [PMID 19549813]; coumarin [PMID 35688186]; crocidolite asbestos [PMID 18687144, 29523930]; crotonaldehyde [PMID 20471460]; cyclosporin A [PMID 20106945, 25562108]; disodium selenite [PMID 18175754]; dorsomorphin [PMID 27188386]; entinostat [PMID 26272509, 27188386]; fulvestrant [PMID 31601247]; ivermectin [PMID 32959892]; lipopolysaccharide [PMID 35811015]; methyl methanesulfonate [PMID 23649840]; methylmercury chloride [PMID 28001369]; methylparaben [PMID 31745603]; ozone [PMID 32699268, 32845096, 35430440]; panobinostat [PMID 27188386]; paracetamol [PMID 21420995, 22230336, 33387578]; pirinixic acid [PMID 19710929]; ribonucleotide; silicon dioxide [PMID 25895662]; sunitinib [PMID 31533062]; testosterone enanthate [PMID 17440010]; thimerosal [PMID 27188386]; trichostatin A [PMID 24935251, 26272509, 27188386, 28542535]; urethane [PMID 28818685].
SPAG9 is affected by valproic acid [PMID 23179753, 23527032, 24383497, 24935251, 26272509, 27188386 and 1 more]; volatile organic compound [PMID 32699268]; vorinostat [PMID 27188386].
SPAG9 is in a complex with G3BP1; RORA.